Organism: Rhodococcus jostii (strain RHA1)

Member: 2,3-dihydroxyphenylpropionate/2,3-dihydroxicinnamic acid 1,2-dioxygenase, gene mhpB (RHA1_ro00518), UniProt Q0SJD2, EC 1.13.11.16
  3-(2,3-dihydroxyphenyl)propanoate + O2 = (2Z,4E)-2-hydroxy-6-oxonona-2,4-dienedioate + H(+) [RHEA:23840]
  (2E)-3-(2,3-dihydroxyphenyl)prop-2-enoate + O2 = (2Z,4E,7E)-2-hydroxy-6-oxonona-2,4,7-trienedioate + H(+) [RHEA:25054]
  Cofactors: Fe(2+)
  Function: Catalyzes the non-heme iron(II)-dependent oxidative cleavage of 2,3-dihydroxyphenylpropionic acid and 2,3-dihydroxicinnamic acid into 2-hydroxy-6-ketononadienedioate and 2-hydroxy-6-ketononatrienedioate, respectively.
  Evidence for the pathway: by sequence model

Pathway: 3-phenylpropanoate degradation (aromatic compound metabolism) in Rhodococcus jostii (strain RHA1).
